A KEGG ortholog group

## Pathways
Cytoskeleton in muscle cells (map04820)

## Functional classification
KEGG Orthology (KO) > Brite Hierarchies > Protein families: signaling and cellular processes > Cytoskeleton proteins
Cytoskeleton proteins > Eukaryotic cytoskeleton proteins > Actin filaments / Microfilaments > Actin-binding proteins > Others

The ortholog described above: nebulette
KEGG ortholog K25865
Symbol: NEBL

## Genes in model organisms
Homo sapiens (human): NEBL
Mus musculus (house mouse): Nebl
Rattus norvegicus (rat): Nebl
Danio rerio (zebrafish): nebl

## Cross-references
GO: 0005523 0008307 0031005

## References
Millevoi S et al. Characterization of nebulette and nebulin and emerging concepts of their roles for vertebrate Z-discs. J Mol Biol 282:111-23 (1998) PMID:9733644
